Reaction: 2 NADH + H+ + O2 + 2,5-Dichlorohydroquinone <-> Cl- + 2 NAD+ + OH- + 5-Chloro-1,2,4-trihydroxybenzene (SABIO-RK)